Shikimate kinase (gene AROK, UniProt Q9ZMS3, HMDBP12890); also called SK

Organism: Helicobacter pylori J99
EC: 2.7.1.71
Specific function: Catalyzes the specific phosphorylation of the 3-hydroxyl group of shikimic acid using ATP as a cosubstrate.
Domains: SKI (PF01202)

Pathways:
Biosynthesis of amino acids (map01230); Biosynthesis of secondary metabolites (map01110); chorismate biosynthesis; Phenylalanine, tyrosine and tryptophan biosynthesis (map00400)

Associated metabolites:
D-Erythrose

Gene Ontology:
Biological process: cellular amino acid biosynthetic process; aromatic amino acid family biosynthetic process; chorismate biosynthetic process
Cellular component: cytoplasm
Molecular function: magnesium ion binding; ATP binding; shikimate kinase activity

References:
PMID 9923682